Nxt1 (MGI:MGI:1929619)
GO-CAM causal activity model. Organism: Mus musculus.

Annotated activities:
- Nxt1 acts causally upstream of or within protein export from nucleus [direct assay: PMID 10567585]
- Nxt1 acts causally upstream of or within RNA export from nucleus [direct assay: PMID 11579093]
- Nxt1 has protein binding; input Nxf3 [physical interaction: PMID 15820316]
- Nxt1 has protein binding; input Nxf2 [physical interaction: PMID 15820316]
- Nxt1 has protein binding; input Nxf1 [physical interaction: PMID 11579093]
- Nxt1 has small GTPase binding [direct assay: PMID 10567585]
Other statements:
- Nxt1 (part of nuclear pore) [direct assay: PMID 11579093]